Reaction: UDPglucuronate + Cyproheptadine <-> UDP + Cyproheptadine beta-D-glucuronide (SABIO-RK)

Homo sapiens: glucuronosyltransferase (EC 2.4.1.17), UGT1A4 (P22310). Source: UDP-glucuronosyltransferase 1A4 polymorphisms in a Japanese population and kinetics of clozapine glucuronidation (PMID 15708967).
  Cyproheptadine + UDPglucuronate => Cyproheptadine beta-D-glucuronide + UDP; tissue liver; rate law Michaelis-Menten; recombinant; pH 8.4, 37 °C; concentration(Cyproheptadine) 0 to 0.0005 M, Vmax 5.71e-09 mol s^-1 g^-1, concentration(UDPglucuronate) 0.0005 M, Km(Cyproheptadine) 0.0002275 M, concentration(unknown compound) 1 to 1.5 mg/ml
  UDPglucuronate + Cyproheptadine => Cyproheptadine beta-D-glucuronide + UDP; tissue liver